Spironolactone
Bos taurus, Comparative Toxicogenomics Database, MeSH D013148

Interactions in context:
- Spironolactone inhibits the reaction [Aldosterone results in increased expression of CAV1 mRNA] (PMID 23426970)
- Spironolactone inhibits the reaction [Dexamethasone results in increased expression of CAV1 mRNA] (PMID 23426970)

Effects on cell and tissue processes:
- Spironolactone inhibits the reaction [FGF2 protein results in increased cell chemotaxis], in Capillaries, Endothelial Cells, Cells, Cultured (PMID 8921802)
- Spironolactone inhibits the reaction [FGF2 protein results in increased cell population proliferation], in Capillaries, Endothelial Cells, Cells, Cultured (PMID 8921802)
- Spironolactone inhibits the reaction [VEGFA protein results in increased cell population proliferation], in Capillaries, Endothelial Cells, Cells, Cultured (PMID 8921802)
